A lipid-related gene of Rattus norvegicus (LIPID MAPS Proteome Database).

EC Number: 6.2.1.7
Summary: catalyzes the first of two steps in the conjugation of bile acids with the amino acids glycine and taurine [RGD, Feb 2006]
Catalytic Activity: ATP + (25R)-3-alpha,7-alpha,12-alpha- trihydroxy-5-beta-cholestan-26-oate + CoA = AMP + diphosphate + (25R)-3-alpha,7-alpha,12-alpha-trihydroxy-5-beta-cholestanoyl-CoA
Catalytic Activity: ATP + cholate + CoA = AMP + diphosphate + choloyl-CoA
Function: Acyl-CoA synthetase involved in bile acid metabolism. Proposed to catalyze the first step in the conjugation of C24 bile acids (choloneates) to glycine and taurine before excretion into bile canaliculi by activating them to their CoA thioesters. Seems to activate secondary bile acids entering the liver from the enterohepatic circulation.
Similarity: Belongs to the ATP-dependent AMP-binding enzyme family
Subcellular Location: Endoplasmic reticulum membrane {ECO:0000250}; Multi-pass membrane protein .
Tissue Specificity: Predominantly expressed in liver (at protein level)
KEGG pathways: Bile secretion; Conjugated bile acid biosynthesis, cholate => taurocholate/glycocholate; Metabolic pathways; PPAR signaling pathway; Primary bile acid biosynthesis
BioCyc pathways: bile acid biosynthesis, neutral pathway
Reactome pathways: Bile acid and bile salt metabolism; Metabolism; Metabolism of lipids and lipoproteins; Recycling of bile acids and salts; Synthesis of bile acids and bile salts; Synthesis of bile acids and bile salts via 24-hydroxycholesterol; Synthesis of bile acids and bile salts via 7alpha-hydroxycholesterol
GO function: ATP binding (IEA); cholate-CoA ligase activity (IDA); fatty acid transporter activity (IEA); protein complex binding (IDA); very long-chain fatty acid-CoA ligase activity (IEA)
GO process: bile acid biosynthetic process (IEA); bile acid metabolic process (IMP); ketone body biosynthetic process (IEA); plasma membrane long-chain fatty acid transport (IEA); triglyceride mobilization (IEA); very long-chain fatty acid metabolic process (IEA)
GO component: basal plasma membrane (IEA); integral component of endoplasmic reticulum membrane (IEA); intracellular membrane-bounded organelle (IDA); protein complex (IDA)
Domains: AMP-binding enzyme C-terminal domain; AMP-binding, conserved site; AMP-dependent synthetase/ligase

Together, these records describe Slc27a5, solute carrier family 27 (fatty acid transporter), member 5 (Rattus norvegicus).